Polycomb Group (PcG) Proteins and Human Cancers: Multifaceted Functions and Therapeutic Implications
Polycomb Group (PcG) Proteins and Human Cancers: Multifaceted Functions and Therapeutic Implications. Wei Wang, et al. Med Res Rev. ;35(6):1220-1267. PMC4718713, F4

(A) In ER-negative breast cancer cells, EZH2 activates NFκB target genes through the formation of a ternary complex with the NFκB components, RelA and RelB, via a process that does not require other PRC2 subunits. (B) In ER-positive breast cancer cells, EZH2 physically interacts directly with ER-α and Wnt signaling components, activating their downstream targets, like c-myc and cyclin D1, via RNA polymerase II transcription. (C) In castration-resistant prostate cancer (CRPC), phosphorylation of EZH2 at Ser21, mediated by the PI3K-Akt pathway, alters its function from a polycomb repressor to a transcriptional co-activator of the AR.

Candidate Homo sapiens genes, from OCR of the figure and alias matching: EZH2, RELB, RELA, SRC, AR
